Regulated entity: IFITM3
Type: protein
Organism: Homo sapiens
Identifier: Q01628
Protein name: Interferon-induced transmembrane protein 3

Curated causal relations that act on it:
1. FYN (Tyrosine-protein kinase Fyn) up-regulates the quantity of IFITM3 by phosphorylation at Tyr20 (NSGQPPNyEMLKEEH).
  Evidence (PMID 24627473; Mus musculus, fibroblast): We determined that both mouse and human IFITM3 are phosphorylated by the protein-tyrosine kinase FYN on tyrosine 20 (Tyr(20)). Phosphorylation of IFITM3 on Tyr20 Leads to Plasma Membrane Accumulation.